3-Dimethylallyl-4-hydroxybenzoate (cpd09209) in ModelSEED biochemistry

formula C12H13O3, charge -1, mass 205.0; SMILES CC(C)=CCc1cc(C(=O)[O-])ccc1O; InChIKey LBSJJNAMGVDGCU-UHFFFAOYSA-M

Synonyms: 3-(3,3-dimethylallyl)-4-hydroxybenzoate; 4-hydroxy-3-(3-methylbut-2-en-1-yl)benzoate; 4-hydroxy-3-prenylbenzoate

KEGG C12458; MetaCyc CPD-15423; ChEBI 74155

Formed in:
- O2 + 3-Dimethylallyl-4-hydroxymandelic acid => H2O + CO2 + 3-Dimethylallyl-4-hydroxybenzoate (rxn04580, EC 1.13.12.23)
- 3-Dimethylallyl-4-hydroxybenzaldehyde => 3-Dimethylallyl-4-hydroxybenzoate (rxn04582)
- Chlorobiocic acid => 3-Dimethylallyl-4-hydroxybenzoate + 3-Amino-4,7-dihydroxy-8-chlorocoumarin (rxn39769)
Consumed in:
- ATP + 3-Dimethylallyl-4-hydroxybenzoate + 3-Amino-4,7-dihydroxy-8-methylcoumarin <=> PPi + AMP + Novobiocic acid (rxn04585)
- H+ + 3-Dimethylallyl-4-hydroxybenzoate + 3-Amino-4,7-dihydroxy-8-chlorocoumarin <=> H2O + Chlorobiocic acid (rxn04591)
- ATP + 3-Dimethylallyl-4-hydroxybenzoate + 3-Amino-4,7-dihydroxycoumarin <=> PPi + AMP + 8-Demethylnovobiocic acid (rxn40247, EC 6.3.1.15)